Organism: Homo sapiens

Complexes listed under this subunit:
1. [this subunit] x2 [PDB; PDB:2ibn]

Subunit: MIOX